Reaction: L-iditol [side 1] = L-iditol [side 2]
Mass and charge balanced. Transport between compartments.
Compounds:
- L-iditol (MNXM3633; chebi:18202), C6H14O6, charge 0, SMILES OC[C@H](O)[C@@H](O)[C@H](O)[C@@H](O)CO

The same reaction in each source database:
- ModelSEED: L-Iditol [outside] = L-Iditol [inside]
- ModelSEED: L-Iditol [inside] = L-Iditol [outside]

Names: RXN0-1683.ce.maizeexp.CPD-369_CPD-369; TRANS-RXNBWI-115506.cd.maizeexp.CPD-369_CPD-369

Source identifiers: ModelSEED rxn28580, ModelSEED rxn38739
MetaNetX MNXR178380
